Reaction: Fe(II)-nicotianamine (MNXM97535) [side 1] = Fe(II)-nicotianamine (MNXM97535) [side 2]
Mass and charge balanced. Transport between compartments.
Compounds:
- Fe(II)-nicotianamine (MNXM97535; metacycM:CPD-10157), C12H21FeN3O6, charge 2, SMILES [Fe+2].[NH3+][C@@H](CC[NH2+][C@@H](CC[NH+]1CCC1C(=O)[O-])C(=O)[O-])C(=O)[O-]

The same reaction in each source database:
- MetaCyc: Fe(II)-nicotianamine [outside] => Fe(II)-nicotianamine [inside]
- ModelSEED: Fe(II)-NA [outside] = Fe(II)-NA [inside]

Names: RXN-9473.ce

Source identifiers: MetaCyc RXN-9473, ModelSEED rxn25598
MetaNetX MNXR122840
